EC 1.14.13.1: salicylate 1-monooxygenase (BRENDA) (part 1 of 3)
Synonyms: NahG, NahU, oxygenase, salicylate 1-mono-, salicylate 1-hydroxylase, salicylate hydroxylase, salicylate hydroxylase (decarboxylating), salicylate monooxygenase, salicylate-1-hydroxylase, salicylic hydroxylase, SalOH, SHL, Shy1
KEGG pathways: Microbial metabolism in diverse environments; Naphthalene degradation; Polycyclic aromatic hydrocarbon degradation
MetaCyc pathways: 2,2'-dihydroxybiphenyl degradation; chlorosalicylate degradation; methylsalicylate degradation; salicylate degradation I
BRENDA pathways: phenol degradation

Protein:
- Pseudomonas putida, Pseudomonas sp., Burkholderia cepacia, Cutaneotrichosporon cutaneum, Sphingobium sp., Sphingobium sp. P2, Fusarium sp., Fusarium sp. BI, Pseudomonas sp. ND6, Nicotiana tabacum, Lotus japonicus, Medicago truncatula, Sphingomonas sp., Pseudomonas stutzeri, Pseudomonas stutzeri AN10, Pseudomonas fluorescens, Pseudomonas putida ND6, Pseudomonas reinekei, Arabidopsis thaliana, Arabidopsis thaliana Col-0, Pseudomonas fluorescens 142 NF, Pseudomonas putida BS3701, Pseudomonas putida S-1, Trichophyton rubrum, Candidatus Liberibacter asiaticus, Aspergillus niger, Aspergillus niger NRRL3 [Suzuki 1969, Takemori 1969, Yamamoto 1965, Kamin 1978, Suzuki 1991a, Suzuki 1991b, Takemori 1974, Takemori 1972, White-Stevens 1972, Suzuki 1981, Vervoort 1991, You 1990, Suzuki 1990, Wang 1984, Suzuki 1995, Suzuki 2000, Yabuuchi 1996, Sze 1984, Pinyakong 2003, Dodge 2005, Katagiri 2005, Zhao 2005, Alamillo 2006, Stacey 2006, Jouanneau 2007]
- further papers [Cui 2007a, Morse 2007, Cui 2008a, Lanfranconi 2009, Akhmetov 2008, Sazonova 2008, Bobadilla Fazzini 2009, Huang 2010, Fragniere 2011, Puntus 2015, Uemura 2016, Fang 2016, Cui 2007b, Santos 2017, Li 2017, Cui 2008b, Lubbers 2021]
- ATCC 29351; Pseudomonas sp. [You 1981]
- ATCC 29352; Pseudomonas sp. [Bhushan 2004]
- UUC-1, strain is capable of utilizing salicylate at high concentrations; Pseudomonas putida [Banat 1994]
- gene nahG; Pseudomonas putida [Lee 2010]
- grown on phenanthrene; Pseudomonas putida, Pseudomonas putida BS202-P1 [Balashova 2001]
- phenanthrene-degrading; Alcaligenes sp. [Deveryshetty 2010]
- A0A0A1E7Z2 (isolate Rose City); Epichloe festucae [Ambrose 2015]
- A0A3Q7IJD4; Solanum lycopersicum [Zhou 2021]
- A0A455ZJ87 (Fusarium graminearum); Fusarium graminearum NRRL 46422 [Hao 2019]
- A0A455ZJ87, FGRAMPH1_01T13395 (I1RIL9) (A0A455ZJ87: Fusarium graminearum; FGRAMPH1_01T13395 (I1RIL9): Fusarium graminearum); Fusarium graminearum [Hao 2019]
- FGRAMPH1_01T13395 (I1RIL9) (Fusarium graminearum); Fusarium graminearum ATCC MYA-4620, Fusarium graminearum CBS 123657, Fusarium graminearum FGSC 9075, Fusarium graminearum NRRL 31084, Fusarium graminearum PH-1 [Hao 2019]
- nahG (Q8RMN4); Pseudomonas putida, Pseudomonas putida G7 [Pereira 2022, Costa 2019]
- sal (Q59713); Pseudomonas putida, Pseudomonas putida S-1 [Wang 2018]
- salA (Q0VH44) (gene salA); Pseudomonas reinekei [Nikodem 2003, Camara 2007]
- salA (Q9HFQ8); Aspergillus nidulans [Graminha 2004]
- TERG_03218 (F2SJL1); Trichophyton rubrum, Trichophyton rubrum CBS118892 [Santos 2018]
- UMAG_05230 (A0A0D1E1Z8); Ustilago maydis, Ustilago maydis FGSC 9021 [Rabe 2013]

Reaction and mechanism:
- salicylate + NADH + H+ + O2 = catechol + NAD+ + H2O + CO2 (analysis of the reaction mechanism of SALH using combined quantum mechanical/molecular mechanical (QM/MM) calculations, overview. The whole enzymatic reaction contains two parts: the hydroxylation and decarboxylation. The deprotonated substrate is the active form, whereas the neutral form of salicylate corresponds to very a high energy barrier (39.8 kcal/mol) for the hydroxylation process, which is in line with the experimental result that the optimum pH is 7.6. The calculated results with the deprotonated substrate indicate that the hydroxylation and decarboxylation occur in a stepwise manner and the decarboxylation process is calculated to be the rate-limiting step with an energy barrier of 14.5 kal/mol. The catalytic reaction is highly exothermic. It proceeds via a C4a-hydorperoxyflavin); Pseudomonas putida [Wang 2018]
- salicylate + NADH + H+ + O2 = catechol + NAD+ + H2O + CO2 (oxidative decarboxylation of salicylate catalyzed by NahG, catalytic mechanism, detailed overview. The salicylate carboxyl group lies near a hydrophobic region that aids decarboxylation. A conserved histidine residue is proposed to assist the reaction by general base/general acid catalysis); Pseudomonas putida [Costa 2019]

Natural substrates and products:
- terbinafine resistance mediated by salicylate 1-monooxygenase. Terbinafine, which has a naphthalene nucleus in its chemical structure, may be a substrate for a salicylate-like part of an aromatic compound degradation pathway in Aspergillus nidulans; Aspergillus nidulans [Graminha 2004]
- 4-methylsalicylate + NADH + 2 H+ + O2 -> 4-methylcatechol + NAD+ + H2O + CO2; Pseudomonas reinekei [Camara 2007]
- 5-methylsalicylate + NADH + 2 H+ + O2 -> 5-methylcatechol + NAD+ + H2O + CO2; Pseudomonas reinekei [Camara 2007]
- salicylate + NADH + 2 H+ + O2 -> catechol + NAD+ + H2O + CO2; Aspergillus niger, Aspergillus niger NRRL3, Pseudomonas putida, Pseudomonas putida G7, Fusarium graminearum, Fusarium graminearum NRRL 31084, Fusarium graminearum CBS 123657, Fusarium graminearum PH-1, Fusarium graminearum ATCC MYA-4620, Fusarium graminearum FGSC 9075, Trichophyton rubrum, Trichophyton rubrum CBS118892, Solanum lycopersicum, Pseudomonas putida S-1 [Lubbers 2021, Pereira 2022, Hao 2019, Santos 2018, Zhou 2021, Wang 2018]
- salicylate + NADH + 2 H+ + O2 <=> catechol + NAD+ + H2O + CO2; Pseudomonas putida, Pseudomonas putida G7 [Costa 2019]
- salicylate + NADH + H+ + O2 -> catechol + NAD+ + H2O + CO2; Pseudomonas fluorescens, Pseudomonas putida, Pseudomonas fluorescens 142 NF, Pseudomonas putida BS3701, Pseudomonas putida S-1, Pseudomonas sp., Trichophyton rubrum, Candidatus Liberibacter asiaticus [Puntus 2015, Uemura 2016, Fang 2016, Cui 2007b, Santos 2017, Li 2017, Cui 2008b]
- salicylate + O2 + NADH + 2 H+ -> catechol + CO2 + H2O + NAD+; Pseudomonas sp., Alcaligenes sp., Pseudomonas putida [Huang 2010, Deveryshetty 2010, Lee 2010]
- salicylate + O2 + NADPH + 2 H+ -> catechol + CO2 + H2O + NADP+; Pseudomonas sp., Alcaligenes sp. [Huang 2010, Deveryshetty 2010]

Substrates and products:
- 1-hydroxy-2-naphthoate, which is an intermediate in phenanthrene degradation, is not hydroxylated by PhnII, but it induces a high rate of uncoupled oxidation of NADH; Sphingomonas sp. [Jouanneau 2007]
- apoenzyme-flavin interaction; Burkholderia cepacia [Wang 1984]
- by chemical treatment of the enzyme with dicarbonyl reagents, such as glyoxal, the original oxygenase activity is converted to the salicylate-dependent NADH-dehydrogenase activity with free FAD as electron acceptor; Pseudomonas putida [Suzuki 1990]
- enzyme catalyses hydroxylation and dehalogenation of o-halogenophenols and also denitrification of o-nitrophenol with unusual stoichiometry; Pseudomonas putida [Suzuki 1991b]
- enzyme catalyzes formation of catechol from substrate analogues such as o-nitro-, o-amino-, o-iodo-, o-bromo- and o-chlorophenol by removing the ortho substituted groups; Pseudomonas putida [Suzuki 1991b]
- incubation of salicylic acid by a combination of cell extracts from the shyA with the crcA or the hqdA overexpression strains results in the formation of cis,cis-muconic acid, demonstrating that the combination of these enzymes is sufficient for this biochemical conversion. The conversion is highly efficient. No activity with protocatechuate, vanillate, syringate, 3-hydroxybenzoate, 4-hydroxybenzoate, and benzoate. ShyA shows activity on o-hydroxylated benzoic acids, such as 4-aminosalicylic acid, 2,3-dihydroxybenzoic acid, and gentisic acid, but not on benzoic acid derivatives that are not o-hydroxylated. The enzyme also exhibits NADH oxidase activity besides the more rapid hydroxylase activity; Aspergillus niger, Aspergillus niger NRRL3 [Lubbers 2021]
- mechanism; Pseudomonas putida, Pseudomonas sp. [Suzuki 1969, Takemori 1969, Kamin 1978, Suzuki 1991a, Takemori 1974, Takemori 1972]
- no activity with 2,1,3-benzothiadiazole and 2,6-dichloroisonicotinic acid; Candidatus Liberibacter asiaticus [Li 2017]
- o-fluorophenol is not converted to catechol, though NADH oxidation is observed; Pseudomonas putida [Suzuki 1991b]
- product identification by NMR; Pseudomonas putida, Pseudomonas putida G7 [Costa 2019]
- salicylate hydroxylase NahG has a single redox site in which FAD is reduced by NADH, the O2 is activated by the reduced flavin, and salicylate undergoes an oxidative decarboxylation by a C(4a)-hydroperoxyflavin intermediate to give catechol; Pseudomonas putida, Pseudomonas putida G7 [Pereira 2022]
- the ability of wild-type from strain 46422 and the FgshyC mutant to metabolize salicylate (SA) is tested. When SA is added to liquid cultures of either wild-type strain 46422 or the FgShyC mutant, it is degraded similarly. This demonstrates that Fusarium graminearum produces salicylate hydroxylases and argues against this role for FgShyC. In addition, recombinant FgShyC protein expressed in Escherichia coli does not convert SA to catechol in a colorimetric plate assay. Although FgShyC has sequence homology with salicylic hydroxylase genes, it does not function as a salicylate hydroxylase in our assays; Fusarium graminearum, Fusarium graminearum NRRL 46422 [Hao 2019]
- the recombinant SlSA1H enzyme shows high substrate specificity. Poor activity with 6-methylsalicylate, no activity with 3-hydroxybenzoate, 4-hydroxybenzoate, 2-methoxybenzoate, 2-coumarate, gallate, shikimate, 2,3-dihydroxybenzoate, 2,4-dihydroxybenzoate, 2,5-dihydroxybenzoate, 2,6-dihydroxybenzoate, 3,4-dihydroxybenzoate, 3,5-dihydroxybenzoate, 3-methylsalicylate, 4-methylsalicylate, and 5-methylsalicylate; Solanum lycopersicum [Zhou 2021]
- 1-hydroxy-2-naphthoate + NADH + 2 H+ + O2 -> ? (137% of the activity with salicylate); Sphingomonas sp. [Jouanneau 2007]
- 1-hydroxy-2-naphthoate + NADH + H+ + O2 -> ? (25% activity compared to salicylate); Pseudomonas fluorescens, Pseudomonas fluorescens 142 NF [Puntus 2015]
- 1-hydroxy-2-naphthoate + NADH + H+ + O2 -> ? (83% activity compared to salicylate); Pseudomonas putida, Pseudomonas putida BS3701 [Puntus 2015]
- 1-hydroxy-2-naphthoate + NADH + O2 -> 1,2-dihydroxynaphthalene + CO2 + H2O + NAD+; Pseudomonas putida [Balashova 2001]
- 2,3-dihydroxybenzoate + NADH + 2 H+ + O2 -> pyrogallol + NAD+ + H2O + CO2 (82% activity compared to salicylate); Aspergillus niger, Aspergillus niger NRRL3 [Lubbers 2021]
- 2,3-dihydroxybenzoate + NADH + O2 -> pyrogallol + CO2 + H2O + NAD+; Pseudomonas putida, Pseudomonas sp., Pseudomonas putida BS202-P1, Cutaneotrichosporon cutaneum [Suzuki 1969, Yamamoto 1965, Kamin 1978, White-Stevens 1972, Balashova 2001, Sze 1984]
- 2,4,6,8,10,12-hexanitro-2,4,6,8,10,12-hexaazaisowurzitane + NADH -> NO2- + N2O + formate + NH4+ (the enzyme catalyzes two oxygen-sensitive single-electron transfer steps necessary to release two nitrite ions from 2,4,6,8,10,12-hexanitro-2,4,6,8,10,12-hexaazaisowurzitane and this is followed by the secondary decomposition of this energetic chemical; product: N2O is abiotically produced from NO2-NH2); Pseudomonas sp. [Bhushan 2004]
- 2,4-dihydroxybenzoate + NAD(P)H + O2 -> benzene-1,2,4-triol + CO2 + H2O + NAD(P)+; Cutaneotrichosporon cutaneum [Sze 1984]
- 2,4-dihydroxybenzoate + NADH + 2 H+ + O2 -> 1,2,4-trihydroxybenzene + NAD+ + H2O + CO2 (91% of the activity with salicylate); Sphingomonas sp. [Jouanneau 2007]
- 2,4-dihydroxybenzoate + NADPH + H+ + O2 <=> benzene-1,2,4-triol + NAD+ + H2O + CO2; Pseudomonas sp. [Kamin 1978]
- 2,5-dihydroxybenzoate + NADH + O2 -> benzene-1,2,5-triol + CO2 + H2O + NAD+; Pseudomonas putida, Pseudomonas sp., Pseudomonas putida BS202-P1 [Suzuki 1969, Kamin 1978, White-Stevens 1972, Balashova 2001]
- 2,5-dihydroxybenzoate + NADH + O2 -> benzene-1,2,5-triol + CO2 + H2O + NAD+ (or NADPH); Cutaneotrichosporon cutaneum [Sze 1984]
- 2,5-dihydroxybenzoic acid + NADH + H+ + O2 -> 2,5-dihydroxyphenol + NAD+ + H2O + CO2 (146% activity compared to salicylate); Epichloe festucae [Ambrose 2015]
- 2,6-dihydroxybenzoate + NADH + 2 H+ + O2 -> 1,2,3-trihydroxybenzene + NAD+ + H2O + CO2 (70% of the activity with salicylate); Sphingomonas sp. [Jouanneau 2007]
- 2,6-dihydroxybenzoate + NADH + O2 -> pyrogallol + CO2 + H2O + NAD+; Pseudomonas putida, Pseudomonas sp., Pseudomonas putida BS202-P1, Cutaneotrichosporon cutaneum [Suzuki 1969, Yamamoto 1965, Kamin 1978, White-Stevens 1972, Balashova 2001, Sze 1984]
- 2-hydroxy-1-naphthoate + NADH + 2 H+ + O2 -> ? (160% of the activity with salicylate); Sphingomonas sp. [Jouanneau 2007]
- 3,5-dinitrosalicylate + NADH + O2 -> ? + NAD+ + H2O + CO2; Pseudomonas sp., Pseudomonas sp. ND6 [Zhao 2005]
- 3-aminosalicylate + NADH + H+ + O2 -> 3-aminobenzene-1,2-diol + NAD+ + H2O + CO2 (11% activity compared to salicylate); Pseudomonas fluorescens, Pseudomonas fluorescens 142 NF [Puntus 2015]
- 3-aminosalicylate + NADH + H+ + O2 -> 3-aminobenzene-1,2-diol + NAD+ + H2O + CO2 (62% activity compared to salicylate); Pseudomonas putida, Pseudomonas putida BS3701 [Puntus 2015]
- 3-chlorosalicylate + NADH + H+ + O2 -> 3-chlorobenzene-1,2-diol + NAD+ + H2O + CO2 (15% activity compared to salicylate); Pseudomonas fluorescens, Pseudomonas fluorescens 142 NF [Puntus 2015]
- 3-chlorosalicylate + NADH + H+ + O2 -> 3-chlorobenzene-1,2-diol + NAD+ + H2O + CO2 (23% activity compared to salicylate); Pseudomonas putida, Pseudomonas putida BS3701 [Puntus 2015]
- 3-chlorosalicylate + NADH + H+ + O2 -> 3-chlorocatechol + NAD+ + H2O + CO2; Pseudomonas reinekei [Nikodem 2003, Camara 2007]
- 3-methylsalicylate + NADH + 2 H+ + O2 -> 3-methylcatechol + NAD+ + H2O + CO2 (76% of the activity with salicylate); Sphingomonas sp. [Jouanneau 2007]
- 3-methylsalicylate + NADH + 2 H+ + O2 <=> 3-methylcatechol + NAD+ + H2O + CO2; Pseudomonas putida, Pseudomonas putida G7 [Costa 2019]
- 3-methylsalicylate + NADH + H+ + O2 -> 3-methylbenzene-1,2-diol + NAD+ + H2O + CO2 (47% activity compared to salicylate); Pseudomonas fluorescens [Puntus 2015]
- 3-methylsalicylate + NADH + H+ + O2 -> 3-methylbenzene-1,2-diol + NAD+ + H2O + CO2 (86% activity compared to salicylate); Pseudomonas putida [Puntus 2015]
- 3-methylsalicylate + NADH + H+ + O2 -> 3-methylcatechol + NAD+ + H2O + CO2; Pseudomonas reinekei [Camara 2007]
- 3-methylsalicylate + NADH + O2 -> 1,2-dihydroxy-3-methylbenzene + CO2 + NAD+ + H2O; Sphingobium sp., Sphingobium sp. P2 [Pinyakong 2003]
- 3-methylsalicylate + NADH + O2 -> 1,2-dihydroxy-3-methylbenzene + NAD+ + H2O + CO2; Pseudomonas sp., Pseudomonas sp. ND6 [Zhao 2005]
- 4-(3-benzothiazol-2-yl-4-cyano-2-oxo-2H-chromen-7-yloxymethyl)-2-hydroxy-benzoic acid + O2 + NADH + 2 H+ -> ? (i.e. SHLF, two-step synthesis of a long-wavelength latent fluorogenic substrate SHLF. In the presence of NADH and under aerobic conditions, SHL catalyzes the decarboxylative hydroxylation of SHLF followed by a quinonemethide-type rearrangement reaction concomitant with the ejection of a fluorescence coumarin 2, which is spontaneous and irreversible at physiological temperatures in aqueous media. The fluorescence signal generated by this process is specific and, in the near red spectral region with an emission maximum at 595 nm, is suppressed by salicylic acid); Pseudomonas sp. [Huang 2010]
- 4-aminosalicylate + NADH + 2 H+ + O2 -> 4-aminocatechol + NAD+ + H2O + CO2 (72% activity compared to salicylate); Aspergillus niger, Aspergillus niger NRRL3 [Lubbers 2021]
- 4-aminosalicylate + NADH + H+ + O2 -> 4-aminobenzene-1,2-diol + NAD+ + H2O + CO2 (130% activity compared to salicylate); Pseudomonas putida [Puntus 2015]
- 4-aminosalicylate + NADH + H+ + O2 -> 4-aminobenzene-1,2-diol + NAD+ + H2O + CO2 (94% activity compared to salicylate); Pseudomonas fluorescens [Puntus 2015]
- 4-aminosalicylate + NADH + O2 -> 4-aminocatechol + CO2 + NAD+ + H2O; Pseudomonas putida, Pseudomonas putida BS202-P1, Cutaneotrichosporon cutaneum [Balashova 2001, Sze 1984]
- 4-chlorosalicylate + NADH + H+ + O2 -> 4-chlorobenzene-1,2-diol + NAD+ + H2O + CO2 (43% activity compared to salicylate); Pseudomonas fluorescens [Puntus 2015]
- 4-chlorosalicylate + NADH + H+ + O2 -> 4-chlorobenzene-1,2-diol + NAD+ + H2O + CO2 (78% activity compared to salicylate); Pseudomonas putida [Puntus 2015]
- 4-chlorosalicylate + NADH + H+ + O2 -> 4-chlorocatechol + NAD+ + H2O + CO2; Pseudomonas reinekei [Nikodem 2003, Camara 2007]
- 4-chlorosalicylate + NADH + O2 -> 1,2-dihydroxy-4-chlorobenzene + CO2 + NAD+ + H2O; Pseudomonas putida, Cutaneotrichosporon cutaneum, Sphingobium sp., Sphingobium sp. P2 [Balashova 2001, Sze 1984, Pinyakong 2003]
- 4-chlorosalicylate + NADH + O2 -> 4-chlorocatechol + NAD+ + H2O + CO2; Pseudomonas reinekei [Bobadilla Fazzini 2009]
- 4-methylsalicylate + NADH + 2 H+ + O2 -> 4-methylcatechol + NAD+ + H2O + CO2 (108% of the activity with salicylate); Sphingomonas sp. [Jouanneau 2007]
- 4-methylsalicylate + NADH + H+ + O2 -> 4-methylbenzene-1,2-diol + NAD+ + H2O + CO2 (164% activity compared to salicylate); Pseudomonas putida [Puntus 2015]
- 4-methylsalicylate + NADH + H+ + O2 -> 4-methylbenzene-1,2-diol + NAD+ + H2O + CO2 (166% activity compared to salicylate); Pseudomonas fluorescens [Puntus 2015]
- 4-methylsalicylate + NADH + O2 -> 1,2-dihydroxy-4-methylbenzene + CO2 + NAD+ + H2O; Sphingobium sp. [Pinyakong 2003]
- 5-aminosalicylate + NADH + 2 H+ + O2 <=> 5-aminocatechol + NAD+ + H2O + CO2; Pseudomonas putida, Pseudomonas putida G7 [Costa 2019]
- 5-aminosalicylate + NADH + H+ + O2 -> 5-aminobenzene-1,2-diol + NAD+ + H2O + CO2 (50% activity compared to salicylate); Pseudomonas putida [Puntus 2015]
- 5-aminosalicylate + NADH + H+ + O2 -> 5-aminobenzene-1,2-diol + NAD+ + H2O + CO2 (80% activity compared to salicylate); Pseudomonas fluorescens [Puntus 2015]
- 5-aminosalicylate + NADH + O2 -> 5-aminocatechol + CO2 + NAD+ + H2O; Cutaneotrichosporon cutaneum [Sze 1984]
- 5-chlorosalicylate + NADH + 2 H+ + O2 -> 4-chlorocatechol + NAD+ + H2O + CO2 (46% of the activity with salicylate); Sphingomonas sp. [Jouanneau 2007]
- 5-chlorosalicylate + NADH + H+ + O2 -> 5-chlorobenzene-1,2-diol + NAD+ + H2O + CO2 (14% activity compared to salicylate); Pseudomonas fluorescens [Puntus 2015]
- 5-chlorosalicylate + NADH + H+ + O2 -> 5-chlorobenzene-1,2-diol + NAD+ + H2O + CO2 (18% activity compared to salicylate); Pseudomonas putida [Puntus 2015]
- 5-chlorosalicylate + NADH + H+ + O2 -> 5-chlorocatechol + NAD+ + H2O + CO2; Pseudomonas reinekei [Nikodem 2003, Camara 2007]
- 5-chlorosalicylate + NADH + O2 -> 1,2-dihydroxy-5-chlorobenzene + CO2 + NAD+ + H2O; Cutaneotrichosporon cutaneum, Sphingobium sp., Sphingobium sp. P2 [Sze 1984, Pinyakong 2003]
- 5-chlorosalicylate + NADH + O2 -> 1,2-dihydroxy-5-chlorobenzene + NAD+ + H2O + CO2; Pseudomonas sp., Pseudomonas sp. ND6 [Zhao 2005]
- 5-fluorosalicylate + NADH + O2 -> 1,2-dihydroxy-5-fluorobenzene + CO2 + NAD+ + H2O; Cutaneotrichosporon cutaneum [Sze 1984]
- 5-hydroxysalicylate + NADH + H+ + O2 -> 2,5-dihydroxyphenol + NAD+ + H2O + CO2 (132% activity compared to salicylate); Pseudomonas fluorescens [Puntus 2015]
- 5-hydroxysalicylate + NADH + H+ + O2 -> 2,5-dihydroxyphenol + NAD+ + H2O + CO2 (84% activity compared to salicylate); Pseudomonas putida [Puntus 2015]
- 5-methoxysalicylate + NADH + O2 -> 1,2-dihydroxy-5-methoxybenzene + CO2 + NAD+ + H2O; Cutaneotrichosporon cutaneum [Sze 1984]
- 5-methylsalicylate + NADH + 2 H+ + O2 -> 4-methylcatechol + NAD+ + H2O + CO2 (68.5% of the activity with salicylate); Sphingomonas sp. [Jouanneau 2007]
- 5-methylsalicylate + NADH + 2 H+ + O2 <=> 5-methylcatechol + NAD+ + H2O + CO2; Pseudomonas putida, Pseudomonas putida G7 [Costa 2019]
- 5-methylsalicylate + NADH + H+ + O2 -> 1,2-dihydroxy-5-methylbenzene + CO2 + NAD+ + H2O; Pseudomonas putida, Cutaneotrichosporon cutaneum, Sphingobium sp., Sphingobium sp. P2, Pseudomonas sp., Pseudomonas sp. ND6 [Balashova 2001, Sze 1984, Pinyakong 2003, Zhao 2005]
- 5-methylsalicylate + NADH + H+ + O2 -> 4-methylbenzene-1,2-diol + NAD+ + H2O + CO2 (40% activity compared to salicylate); Pseudomonas putida [Puntus 2015]
- 5-methylsalicylate + NADH + H+ + O2 -> 4-methylbenzene-1,2-diol + NAD+ + H2O + CO2 (81% activity compared to salicylate); Pseudomonas fluorescens [Puntus 2015]
- 5-nitrosalicylate + NADH + 2 H+ + O2 -> 4-nitrocatechol + NAD+ + H2O + CO2 (32% of the activity with salicylate); Sphingomonas sp. [Jouanneau 2007]
- anthranilate + NADH + 2 H+ + O2 -> 2-aminophenol + NAD+ + H2O + CO2 (67% of the activity with salicylate); Sphingomonas sp. [Jouanneau 2007]
- aspirin + NADH + O2 -> ? + NAD+ + H2O + CO2; Pseudomonas sp. [Zhao 2005]
- gentisate + NADH + 2 H+ + O2 -> ? (99% of the activity with salicylate); Sphingomonas sp. [Jouanneau 2007]
- gentisate + NADH + 2 H+ + O2 -> hydroxyquinol + NAD+ + H2O + CO2 (93% activity compared to salicylate); Aspergillus niger [Lubbers 2021]
- m-hydroxybenzoate + NADH + O2 -> 1,3-dihydroxybenzene + CO2 + NAD+ + H2O (6% of the reaction with salicylate); Pseudomonas sp. [Kamin 1978, White-Stevens 1972]
- o-iodophenol + NADH + O2 -> catechol + iodide + NAD+; Pseudomonas putida [Suzuki 1991a, Suzuki 1991b]
- o-nitrophenol + NADH + O2 -> catechol + nitrite + NAD+; Pseudomonas sp., Pseudomonas putida [Kamin 1978, Suzuki 1991b]
- p-aminosalicylate + NADH + O2 -> 1,2-dihydroxy-4-aminobenzene + NAD+ + CO2 + H2O; Pseudomonas putida, Pseudomonas sp. [Suzuki 1969, Kamin 1978, White-Stevens 1972]
- salicylaldehyde + NADH + O2 -> catechol + formate + NAD+ (mechanism); Pseudomonas putida [Suzuki 1981]
- salicylate + NADH + 2 H+ + O2 -> catechol + NAD+ + H2O + CO2; Sphingomonas sp. [Jouanneau 2007]
- salicylate + NADH + 2 H+ + O2 -> catechol + NAD+ + H2O + CO2 (best substrate, almost complete conversion); Aspergillus niger, Aspergillus niger NRRL3 [Lubbers 2021]
- salicylate + NADH + H+ + O2 -> catechol + NAD+ + H2O + CO2; Pseudomonas putida, Pseudomonas sp., Burkholderia cepacia, Pseudomonas putida BS202-P1, Cutaneotrichosporon cutaneum, Pseudomonas reinekei, Sphingobium sp., Sphingobium sp. P2, Pseudomonas sp. ND6, Nicotiana tabacum, Lotus japonicus, Medicago truncatula [Suzuki 1969, Takemori 1969, Yamamoto 1965, Kamin 1978, Suzuki 1991a, Suzuki 1991b, Takemori 1974, Takemori 1972, White-Stevens 1972, Suzuki 1981, Vervoort 1991, You 1981, You 1990, Suzuki 1990, Wang 1984, Suzuki 1995, Suzuki 2000, Yabuuchi 1996, Banat 1994, Balashova 2001, Sze 1984, Nikodem 2003, Bhushan 2004, Pinyakong 2003, Katagiri 2005]
- salicylate + NADH + H+ + O2 -> catechol + NAD+ + H2O + CO2; further papers [Zhao 2005, Alamillo 2006, Stacey 2006, Camara 2007]
- salicylate + NADH + H+ + O2 -> catechol + NAD+ + H2O + CO2 (100% activity); Pseudomonas fluorescens, Pseudomonas putida, Pseudomonas fluorescens 142 NF, Pseudomonas putida BS3701, Epichloe festucae [Puntus 2015, Ambrose 2015]
- salicylate + NADH + H+ + O2 -> catechol + NAD+ + H2O + CO2 (bismuth salt of salicylate); Fusarium sp., Fusarium sp. BI [Dodge 2005]
- salicylate + O2 + NADPH + 2 H+ -> catechol + CO2 + H2O + NADP+; Pseudomonas sp. [Kamin 1978]
- sulfosalicylate + NADH + O2 -> ? + NAD+ + H2O + CO2; Pseudomonas sp. [Zhao 2005]

References:
[Suzuki 1969] Suzuki, K.; Takemori, S.; Katagiri, M. Mechanism of the salicylate hydroxylase reaction. IV. Fluorometric analysis of the complex formation (1969), Biochim. Biophys. Acta, 191, 77-85.
[Takemori 1969] Takemori, S.; Yasuda, H.; Mihara, K.; Suzuki, K.; Katagiri, M. Mechanism of the salicylate hydroxylase reaction. II. The enzyme-substrate complex (1969), Biochim. Biophys. Acta, 191, 58-68.
[Yamamoto 1965] Yamamoto, S.; Katagiri, M.; Maeno, H.; Hayaishi, O. Salicylate hydroxylase, a monooxygenase requiring flavin adenine dinucleotide (1965), J. Biol. Chem., 240, 3408-3413.
[Kamin 1978] Kamin, H.; White-Stevens, R.H.; Presswood, R.P. Salicylate hydroxylase (1978), Methods Enzymol., 53, 527-543.
[Suzuki 1991a] Suzuki, K.; Gomi, T.; Itagaki, E. Intermediate and mechanism of hydroxylation of o-iodophenol by salicylate hydroxylase (1991), J. Biochem., 109, 791-797.
[Suzuki 1991b] Suzuki, K.; Gomi, T.; Kaidoh, T.; Itagaki, E. Hydroxylation of o-halogenophenol and o-nitrophenol by salicylate hydroxylase (1991), J. Biochem., 109, 348-353.
[Takemori 1974] Takemori, S.; Hon-Nami, K.; Kawahara, F.; Katagiri, M. Mechanism of the salicylate 1-monooxygenase reaction. VI. The monomeric nature of the enzyme (1974), Biochim. Biophys. Acta, 342, 137-144.
[Takemori 1972] Takemori, S.; Nakamura, M.; Suzuki, K.; Katagiri, M.; Nakamura, T. Mechanism of the salicylate hydroxylase reaction. V. Kinetic analyses (1972), Biochim. Biophys. Acta, 284, 382-393.
[White-Stevens 1972] White-Stevens, R.H.; Kamin, H. Studies of a flavoprotein, salicylate hydroxylase. I. Preparation, properties, and the uncoupling of oxygen reduction from hydroxylation (1972), J. Biol. Chem., 247, 2358-2370.
[Suzuki 1981] Suzuki, K.; Katagiri, M. Mechanism of salicylate hydroxylase-catalyzed decarboxylation (1981), Biochim. Biophys. Acta, 657, 530-534.
[Vervoort 1991] Vervoort, J.; Van Berkel, W.J.H.; Muller, F.; Moonen, C.T.W. NMR studies on p-hydroxybenzoate hydroxylase from Pseudomonas fluorescens and salicylate hydroxylase from Pseudomonas putida (1991), Eur. J. Biochem., 200, 731-738.
[You 1981] You, K.S.; Roe, C.R. Affinity chromatography of Pseudomonas salicylate hydroxylase (1981), Anal. Biochem., 114, 177-185.
[You 1990] You, I.S.; Murray, R.I.; Jollie, D.; Gunsalus, I.C. Purification and characterization of salicylate hydroxylase from Pseudomonas putida PpG7 (1990), Biochem. Biophys. Res. Commun., 169, 1049-1054.
[Suzuki 1990] Suzuki, K.; Ohnishi, K. Functional modification of an arginine residue on salicylate hydroxylase (1990), Biochim. Biophys. Acta, 1040, 327-336.
[Wang 1984] Wang, L.H.; Tu, S.C.; Lusk, R.C. Apoenzyme of Pseudomonas cepacia salicylate hydroxylase. Preparation, fluorescence property, and nature of flavin binding (1984), J. Biol. Chem., 259, 1136-1142.
[Suzuki 1995] Suzuki, K.; Mizuguchi, M.; Gomi, T.; Itagaki, E. Identification of a lysine residue in the NADH-binding site of salicylate hydroxylase from Pseudomonas putida S-1 (1995), J. Biochem., 117, 579-585.
[Suzuki 2000] Suzuki, K.; Asao, E.; Nakamura, Y.; Nakamura, M.; Ohnishi, K.; Fukuda, S. Overexpression of salicylate hydroxylase and the crucial role of Lys163 as its NADH binding site (2000), J. Biochem., 128, 293-299.
[Yabuuchi 1996] Yabuuchi, T.; Suzuki, K.; Sato, T.; Ohnishi, K.; Itagaki, E.; Morimoto, Y. Crystallization and preliminary X-ray analysis of salicylate hydroxylase from Pseudomonas putida S-1 (1996), J. Biochem., 119, 829-831.
[Banat 1994] Banat, I.M.; Marchant, A.; Nigam, P.; Gaston, S.J.S.; Kelly, B.A.; Marchant, R. Production, partial characterization, and potential diagnostic use of salicylate hydroxylase from Pseudomonas putida UUC-1 (1994), Enzyme Microb. Technol., 16, 665-670.
[Balashova 2001] Balashova, N.V.; Stolz, A.; Knackmuss, H.J.; Kosheleva, I.A.; Naumov, A.V.; Boronin, A.M. Purification and characterization of a salicylate hydroxylase involved in 1-hydroxy-2-naphthoic acid hydroxylation from the naphthalene and phenanthrene-degrading bacterial strain Pseudomonas putida BS202-P1 (2001), Biodegradation, 12, 179-188.
[Sze 1984] Sze, I.S.Y.; Dagley, S. Properties of salicylate hydroxylase and hydroxyquinol 1,2-dioxygenase purified from Trichosporon cutaneum (1984), J. Bacteriol., 159, 353-359.
[Nikodem 2003] Nikodem, P.; Hecht, V.; Schlomann, M.; Pieper, D.H. New bacterial pathway for 4- and 5-chlorosalicylate degradation via 4-chlorocatechol and maleylacetate in Pseudomonas sp. strain MT1 (2003), J. Bacteriol., 185, 6790-6800.
[Graminha 2004] Graminha, M.A.; Rocha, E.M.; Prade, R.A.; Martinez-Rossi, N.M. Terbinafine resistance mediated by salicylate 1-monooxygenase in Aspergillus nidulans (2004), Antimicrob. Agents Chemother., 48, 3530-3535.
[Bhushan 2004] Bhushan, B.; Halasz, A.; Spain, J.C.; Hawari, J. Initial reaction(s) in biotransformation of CL-20 is catalyzed by salicylate 1-monooxygenase from Pseudomonas sp. strain ATCC 29352 (2004), Appl. Environ. Microbiol., 70, 4040-4047.
[Pinyakong 2003] Pinyakong, O.; Habe, H.; Yoshida, T.; Nojiri, H.; Omori, T. Identification of three novel salicylate 1-hydroxylases involved in the phenanthrene degradation of Sphingobium sp. strain P2 (2003), Biochem. Biophys. Res. Commun., 301, 350-357.
[Dodge 2005] Dodge, A.G.; Wackett, L.P. Metabolism of bismuth subsalicylate and intracellular accumulation of bismuth by Fusarium sp. strain BI (2005), Appl. Environ. Microbiol., 71, 876-882.
[Katagiri 2005] Katagiri, M. Early years of oxygenase research in Bethesda, Osaka, Urbana, and Kanazawa (2005), Biochem. Biophys. Res. Commun., 338, 285-289.
[Zhao 2005] Zhao, H.; Chen, D.; Li, Y.; Cai, B. Overexpression, purification and characterization of a new salicylate hydroxylase from naphthalene-degrading Pseudomonas sp. strain ND6 (2005), Microbiol. Res., 160, 307-313.
[Alamillo 2006] Alamillo, J.M.; Saenz, P.; Garcia, J.A. Salicylic acid-mediated and RNA-silencing defense mechanisms cooperate in the restriction of systemic spread of plum pox virus in tobacco (2006), Plant J., 48, 217-227.
[Stacey 2006] Stacey, G.; McAlvin, C.B.; Kim, S.Y.; Olivares, J.; Soto, M.J. Effects of endogenous salicylic acid on nodulation in the model legumes Lotus japonicus and Medicago truncatula (2006), Plant Physiol., 141, 1473-1481.
[Camara 2007] Camara, B.; Bielecki, P.; Kaminski, F.; dos Santos, V.M.; Plumeier, I.; Nikodem, P.; Pieper, D.H. A gene cluster involved in degradation of substituted salicylates via ortho cleavage in Pseudomonas sp. strain MT1 encodes enzymes specifically adapted for transformation of 4-methylcatechol and 3-methylmuconate (2007), J. Bacteriol., 189, 1664-1674.
[Jouanneau 2007] Jouanneau, Y.; Micoud, J.; Meyer, C. Purification and characterization of a three-component salicylate 1-hydroxylase from Sphingomonas sp. strain CHY-1 (2007), Appl. Environ. Microbiol., 73, 7515-7521.
[Cui 2007a] Cui, Y.; Barford, J.P.; Renneberg, R. Development of an interference-free biosensor for L-glutamate using a bienzyme salicylate hydroxylase/L-glutamate dehydrogenase system (2007), Enzyme Microb. Technol., 41, 689-693.
[Morse 2007] Morse, A.M.; Tschaplinski, T.J.; Dervinis, C.; Pijut, P.M.; Schmelz, E.A.; Day, W.; Davis, J.M. Salicylate and catechol levels are maintained in nahG transgenic poplar (2007), Phytochemistry, 68, 2043-2052.
[Cui 2008a] Cui, Y.; Barford, J.P.; Renneberg, R. Amperometric trienzyme ATP biosensors based on the coimmobilization of salicylate hydroxylase, glucose-6-phosphate dehydrogenase, and hexokinase (2008), Sens. Actuators B Chem., B132, 1-4.
[Lanfranconi 2009] Lanfranconi, M.; Christie-Oleza, J.; Martin-Cardona, C.; Suarez-Suarez, L.; Lalucat, J.; Nogales, B.; Bosch, R. Physiological role of NahW, the additional salicylate hydroxylase found in Pseudomonas stutzeri AN10 (2009), FEMS Microbiol. Lett., 300, 265-272.
[Akhmetov 2008] Akhmetov, L.; Filonov, A.; Puntus, I.; Kosheleva, I.; Nechaeva, I.; Yonge, D.; Petersen, J.; Boronin, A. Horizontal transfer of catabolic plasmids in the process of naphthalene biodegradation in model soil systems (2008), Microbiology, 77, 23-32.
[Sazonova 2008] Sazonova, O.; Izmalkova, T.; Kosheleva, I.; Boronin, A. Salicylate degradation by Pseudomonas putida strains not involving the "classical" nah2 operon (2008), Microbiology, 77, 710-716.
[Bobadilla Fazzini 2009] Bobadilla Fazzini, R.A.; Bielecka, A.; Quintas, A.K.; Golyshin, P.N.; Preto, M.J.; Timmis, K.N.; dos Santos, V.A. Bacterial consortium proteomics under 4-chlorosalicylate carbon-limiting conditions (2009), Proteomics, 9, 2273-2285.
[Huang 2010] Huang, S.T.; Teng, C.J.; Lee, Y.H.; Wu, J.Y.; Wang, K.L.; Lin, C.M. Design and synthesis of a long-wavelength latent fluorogenic substrate for salicylate hydroxylase: a useful fluorimetric indicator for analyte determination by dehydrogenase-coupled biosensors (2010), Anal. Chem., 82, 7329-7334.
[Deveryshetty 2010] Deveryshetty, J.; Phale, P.S. Biodegradation of phenanthrene by Alcaligenes sp. strain PPH: partial purification and characterization of 1-hydroxy-2-naphthoic acid hydroxylase (2010), FEMS Microbiol. Lett., 311, 93-101.
[Lee 2010] Lee, S.; Kim, S.G.; Park, C.M. Salicylic acid promotes seed germination under high salinity by modulating antioxidant activity in Arabidopsis (2010), New Phytol., 188, 626-637.
[Fragniere 2011] Fragniere, C.; Serrano, M.; Abou-Mansour, E.; Metraux, J.P.; LHaridon, F. Salicylic acid and its location in response to biotic and abiotic stress (2011), FEBS Lett., 585, 1847-1852.
[Rabe 2013] Rabe, F.; Ajami-Rashidi, Z.; Doehlemann, G.; Kahmann, R.; Djamei, A. Degradation of the plant defence hormone salicylic acid by the biotrophic fungus Ustilago maydis (2013), Mol. Microbiol., 89, 179-188.
[Puntus 2015] Puntus, I.; Vlasova, E.; Sokolov, A.; Zakharchenko, N.; Funtikova, T. Properties of non-homologous salicylate hydroxylases of Pseudomonas bacteria (2015), Appl. Biochem. Microbiol., 51, 215-221 .
[Uemura 2016] Uemura, T.; Kita, A.; Watanabe, Y.; Adachi, M.; Kuroki, R.; Morimoto, Y. The catalytic mechanism of decarboxylative hydroxylation of salicylate hydroxylase revealed by crystal structure analysis at 2.5 A resolution (2016), Biochem. Biophys. Res. Commun., 469, 158-163 .
[Fang 2016] Fang, Y.; Bullock, H.; Lee, S.A.; Sekar, N.; Eiteman, M.A.; Whitman, W.B.; Ramasamy, R.P. Detection of methyl salicylate using bi-enzyme electrochemical sensor consisting salicylate hydroxylase and tyrosinase (2016), Biosens. Bioelectron., 85, 603-610 .
[Cui 2007b] Cui, Y.; Barford, J.P.; Renneberg, R. Development of an interference-free biosensor for L-glutamate using a bienzyme salicylate hydroxylase/L-glutamate dehydrogenase system (2007), Enzyme Microb. Technol., 41, 689-693 .
[Santos 2017] Santos, H.L.; Lang, E.A.S.; Segato, F.; Rossi, A.; Martinez-Rossi, N.M. Terbinafine resistance conferred by multiple copies of the salicylate 1-monooxygenase gene in Trichophyton rubrum (2017), Med. Mycol., 56, 378-381.
[Li 2017] Li, J.; Pang, Z.; Trivedi, P.; Zhou, X.; Ying, X.; Jia, H.; Wang, N. Candidatus Liberibacter asiaticus encodes a functional salicylic acid (SA) hydroxylase that degrades SA to suppress plant defenses (2017), Mol. Plant Microbe Interact., 30, 620-630 .
[Ambrose 2015] Ambrose, K.V.; Tian, Z.; Wang, Y.; Smith, J.; Zylstra, G.; Huang, B.; Belanger, F.C. Functional characterization of salicylate hydroxylase from the fungal endophyte Epichloe festucae (2015), Sci. Rep., 5, 10939 .
[Cui 2008b] Cui, Y.; Barford, J.P.; Renneberg, R. Amperometric trienzyme ATP biosensors based on the coimmobilization of salicylate hydroxylase, glucose-6-phosphate dehydrogenase, and hexokinase (2008), Sens. Actuators B Chem., 132, 1-4 .
[Lubbers 2021] Lubbers, R.J.M.; Dilokpimol, A.; Visser, J.; Hilden, K.S.; Maekelae, M.R.; de Vries, R.P. Discovery and functional analysis of a salicylic acid hydroxylase from Aspergillus niger (2021), Appl. Environ. Microbiol., 87, e02701-20 .
[Pereira 2022] Pereira, M.S.; de Araujo, S.S.; Nagem, R.A.P.; Richard, J.P.; Brandao, T.A.S. The role of remote flavin adenine dinucleotide pieces in the oxidative decarboxylation catalyzed by salicylate hydroxylase (2022), Bioorg. Chem., 119, 105561 .
[Hao 2019] Hao, G.; Naumann, T.; Vaughan, M.; McCormick, S.; Usgaard, T.; Kelly, A.; Ward, T. Characterization of a Fusarium graminearum salicylate hydroxylase (2019), Front. Microbiol., 10, 3219 .
[Costa 2019] Costa, D.M.A.; Gomez, S.V.; de Araujo, S.S.; Pereira, M.S.; Alves, R.B.; Favaro, D.C.; Hengge, A.C.; Nagem, R.A.P.; Brandao, T.A.S. Catalytic mechanism for the conversion of salicylate into catechol by the flavin-dependent monooxygenase salicylate hydroxylase (2019), Int. J. Biol. Macromol., 129, 588-600 .
[Santos 2018] Santos, H.; Lang, E.; Segato, F.; Rossi, A.; Martinez-Rossi, N. Terbinafine resistance conferred by multiple copies of the salicylate 1-monooxygenase gene in Trichophyton rubrum (2018), Med. Mycol., 56, 378-381 .
[Zhou 2021] Zhou, F.; Last, R.L.; Pichersky, E. Degradation of salicylic acid to catechol in Solanaceae by SA 1-hydroxylase (2021), Plant Physiol., 185, 876-891 .
[Wang 2018] Wang, X.; Hou, Q.; Liu, Y. Insights into the decarboxylative hydroxylation of salicylate catalyzed by the flavin-dependent monooxygenase salicylate hydroxylase (2018), Theoret. Chem. Accounts, 137, 89 .